Organism: Mus musculus
Source: CORUM 5.0

Subunits:
Psma1
Psma2
Psma3
Psma4
Psma5
Psma6
Psma7
Psmb1
Psmb10
Psmb2
Psmb3
Psmb4
Psmb8
Psmb9

Complex: Immunoproteasome